Organism: Pseudomonas paraeruginosa (strain DSM 24068 / PA7) (Pseudomonas aeruginosa (strain PA7))

Sub-pathway: L-glutamate 5-semialdehyde from L-glutamate
Step 1 of 2: Glutamate 5-kinase, gene proB (PSPA7_5205), UniProt A6VBV2, EC 2.7.2.11
  L-glutamate + ATP = L-glutamyl 5-phosphate + ADP [RHEA:14877]
  Location: Cytoplasm
  Function: Catalyzes the transfer of a phosphate group to glutamate to form L-glutamate 5-phosphate.
  Evidence for the pathway: by sequence model
Step 2 of 2: Gamma-glutamyl phosphate reductase, gene proA (PSPA7_1102), UniProt A6V0A3, EC 1.2.1.41
  L-glutamate 5-semialdehyde + phosphate + NADP(+) = L-glutamyl 5-phosphate + NADPH + H(+) [RHEA:19541]
  Location: Cytoplasm
  Evidence for the pathway: by sequence model

Pathway: L-proline biosynthesis (amino-acid biosynthesis) in Pseudomonas paraeruginosa (strain DSM 24068 / PA7) (Pseudomonas aeruginosa (strain PA7)).
